RHEA:61180: quercetin + UDP-alpha-D-glucose = quercetin 3-O-beta-D-glucoside + UDP + H(+)

Left side:
- quercetin [quercetin-7-olate]: CHEBI:57694; formula C15H9O7, charge -1; SMILES O=c1c(O)c(-c2ccc(O)c(O)c2)oc2cc([O-])cc(O)c12
- UDP-alpha-D-glucose [UDP-α-D-glucose(2−)]: CHEBI:58885; formula C15H22N2O17P2, charge -2; SMILES O=c1ccn([C@@H]2O[C@H](COP(=O)([O-])OP(=O)([O-])O[C@H]3O[C@H](CO)[C@@H](O)[C@H](O)[C@H]3O)[C@@H](O)[C@H]2O)c(=O)[nH]1
Right side:
- quercetin 3-O-beta-D-glucoside [quercetin 3-O-β-D-glucopyranoside(1−)]: CHEBI:144437; formula C21H19O12, charge -1; SMILES O=c1c(O[C@@H]2O[C@H](CO)[C@@H](O)[C@H](O)[C@H]2O)c(-c2ccc(O)c(O)c2)oc2cc([O-])cc(O)c12
- UDP [UDP(3−)]: CHEBI:58223; formula C9H11N2O12P2, charge -3; SMILES O=c1ccn([C@@H]2O[C@H](COP(=O)([O-])OP(=O)([O-])[O-])[C@@H](O)[C@H]2O)c(=O)[nH]1
- H(+) [hydron]: CHEBI:15378; formula H, charge 1; SMILES [H+]
Reaction SMILES (left to right): O=C1C(O)=C(C2=CC(O)=C(O)C=C2)OC2=C1C(O)=CC([O-])=C2.O=C1C=CN([C@@H]2O[C@H](COP(=O)([O-])OP(=O)([O-])O[C@H]3O[C@H](CO)[C@@H](O)[C@H](O)[C@H]3O)[C@@H](O)[C@H]2O)C(=O)N1>>O=C1C(O[C@@H]2O[C@H](CO)[C@@H](O)[C@H](O)[C@H]2O)=C(C2=CC=C(O)C(O)=C2)OC2=C1C(O)=CC([O-])=C2.O=C1C=CN([C@@H]2O[C@H](COP(=O)([O-])OP(=O)([O-])[O-])[C@@H](O)[C@H]2O)C(=O)N1.[H+]
Status: approved, chemically balanced.
Gene Ontology function: GO:0047893 flavonol 3-O-glucosyltransferase activity
Cross-references: MetaCyc RXN1F-462; KEGG R02158
Specific form of: a flavonol + UDP-alpha-D-glucose = a flavonol 3-O-beta-D-glucoside + UDP + H(+) (RHEA:22300)

Enzymes curated in Swiss-Prot (2 proteins, 2 organisms):
- Arabidopsis thaliana (Mouse-ear cress): UGT78D2, Flavonol 3-O-glucosyltransferase (Q9LFJ8; physiological direction left-to-right; experimental; PMID:15352060, PMID:15807784, PMID:23549747)
- Fragaria ananassa (Strawberry) (Fragaria chiloensis x Fragaria virginiana): UGT71K3, UDP-glycosyltransferase 71K3 (P0DO49; physiological direction left-to-right; experimental; PMID:26859691)

Literature: PMID:12900416, PMID:23549747
